UDP-2-acetamido-2,6-dideoxy-beta-L-mannose <=> UDP-2-acetamido-2,6-dideoxy-beta-L-glucose
KEGG reaction R12551

Equation:
UDP-2-acetamido-2,6-dideoxy-beta-L-mannose <=> UDP-2-acetamido-2,6-dideoxy-beta-L-glucose

Compounds:
  UDP-2-acetamido-2,6-dideoxy-beta-L-mannose (C22259, C17H27N3O16P2)
  UDP-2-acetamido-2,6-dideoxy-beta-L-glucose (C22260, C17H27N3O16P2)

Substrate-product pairs:
  UDP-2-acetamido-2,6-dideoxy-beta-L-mannose / UDP-2-acetamido-2,6-dideoxy-beta-L-glucose (RC00290)

Enzymes:
  (EC 5.1.3.-)

Comment:
  UDP-L-RhaNAc 2-epimerase
